TOMM7 (Homo sapiens): relations recorded in Comparative Toxicogenomics Database
Gene-to-gene relations here were derived automatically, often by joining two papers through a shared chemical. They need not mean that one gene acts on the other.

TOMM7 has its state changed by AQP7 [PMID 11972053, 32406909]; AQP9 [PMID 11972053, 19341753, 32406909]; AS3MT [PMID 28537708, 32406909]; CTSL [PMID 23968587, 32406909]; GSTO1 [PMID 16930657, 32406909]; PNP [PMID 12928150, 19248796, 32406909]; SLCO1B1 [PMID 16479312, 32406909].
TOMM7 is affected by Arsenic Trioxide [PMID 25555879]; CD437 [PMID 12958071]; L-ascorbic acid [PMID 25555879]; Selenium [PMID 19244175]; aflatoxin B1 [PMID 27153756]; arsenite(3-) [PMID 32406909]; atrazine [PMID 22378314]; beauvericin [PMID 32407736]; bisphenol A [PMID 21786754, 30903817]; chloropicrin [PMID 26352163]; copper(II) sulfate [PMID 19549813]; dicrotophos [PMID 28302478]; diuron [PMID 35967413]; doxorubicin [PMID 29803840]; enniatin [PMID 32407736]; ethanol [PMID 29432896]; hydralazine [PMID 17183730]; isobutanol [PMID 29432896]; lead(0) [PMID 28903495]; valproic acid [PMID 17183730, 29154799].
TOMM7 is in a complex with G3BP1.